Text mining of the figure suggests these Homo sapiens genes: RHO, CTNNB1, JAK1, STAT3, GAPDH, CCND1

Caption: The constitutive activation of the heterotrimeric Gα proteins from the Gαq/11, Gα12/13 and Gαi/o families as well as the constitutive recruitment of β-arrestin (in green circles) contribute to cell proliferation, angiogenesis, inflammation, and aerobic glycolysis, which are important cellular functions promoting cancer development. Each signalling pathway leading to a cell function is interconnected with the pathways controlling other functions by key multifunctional proteins. Transcription factors are depicted by yellow boxes.
Paper: The constitutive activity of the viral-encoded G protein-coupled receptor US28 supports a complex signalling network contributing to cancer development. Carole A. Daly, et al. Biochem Soc Trans. 2020 Aug 28;48(4):1493-1504. PMC7458396, Figure 2
Pathway figure: Cellular signalling pathways mediated by the constitutive activation of US28
